Increasing glycolysis by deletions of kcs1 and arg82 improved SAM production in Saccharomyces cerevisiae
Increasing glycolysis by deletion of kcs1 and arg82 improved S-adenosyl-l-methionine production in Saccharomyces cerevisiae. Hailong Chen, et al. AMB Express. 2021;11:20. PMC7815874, F1

Schematic representation of increasing glycolysis by deletions of kcs1 and arg82 improved SAM production in Saccharomyces cerevisiae. a The glycolytic intermediates are linked to SAM metabolism; b Pathway for the synthesis of inositol polyphosphates. The color of blue represents the glycolysis pathway enhanced by deletions of kcs1 and arg82; The color of red represents the IPs metabolism. The black triangle represents the introduction of heterologous gene; The black rectangle represents gene over-expression; The red cross represents gene deletion

Possible Homo sapiens genes, matched automatically to the figure's text: KL, PGK1, GAPDH
